Relations of Homo sapiens PFN1P2 in Comparative Toxicogenomics Database, through Pathway Commons
Gene-to-gene relations here were derived automatically, often by joining two papers through a shared chemical. They need not mean that one gene acts on the other.

PFN1P2 has its expression controlled by INS [PMID 28628672].
PFN1P2 is affected by 17beta-estradiol [PMID 31614463]; 3-isobutyl-1-methyl-7H-xanthine [PMID 28628672]; N,N-diethyl-m-toluamide [PMID 28991164]; bisphenol A [PMID 28628672]; butanal [PMID 26079696]; dexamethasone [PMID 28628672]; fipronil [PMID 28991164]; indometacin [PMID 28628672]; paraoxon [PMID 24413757]; triclosan [PMID 30510588].